atrochrysone carboxylate (cpd38936) in ModelSEED biochemistry

formula C16H13O7, charge -1; SMILES CC1(O)Cc2cc3cc(O)cc(O)c3c(O)c2C(=O)C1C(=O)[O-]; InChIKey VKCGEUGXAZNCKN-UHFFFAOYSA-M

MetaCyc CPD-23476; ChEBI 149713

Formed in:
- H2O + atrochrysone carboxyl-[ACP] <=> H+ + ACP + atrochrysone carboxylate (rxn55637)
- H2O + O-(atrochrysone carboxylpantetheine-4'-phosphoryl)-L-serine residue <=> H+ + Polyketide-ACP-Proteins + atrochrysone carboxylate (rxn57749)
Consumed in:
- H+ + atrochrysone carboxylate => CO2 + atrochrysone (rxn55644)